A drug

[Properties]
- Formula: C21H16FNO3S
- Exact mass: 381.0835
- Mol weight: 381.42

[Efficacy]
- Antidiabetic, Peroxisome proliferator-activated receptor (PPAR) gamma agonist

[Targets]
- NR1C3 (PPARG)

[Pathways of the targets]
- PPAR signaling pathway (hsa03320)

[Interactions]
- DDI search

[Class]
- Antidiabetic agent
- DG01685  Insulin sensitizer
- DG01795  PPAR gamma agonist
- DG01683  Thiazolidinedione type PPAR agonist
- DG02044  Hypoglycemic agent
- DG01683  Thiazolidinedione type PPAR agonist

Name of this drug: Netoglitazone (USAN/INN)
KEGG drug D05150

[Classification]
- Drug groups > Antidiabetic agent > DG01685  Insulin sensitizer > DG01795  PPAR gamma agonist > DG01683  Thiazolidinedione type PPAR agonist
- Drug groups > Antidiabetic agent > DG02044  Hypoglycemic agent > DG01683  Thiazolidinedione type PPAR agonist
- Target-based classification of drugs > Nuclear receptors > Thyroid hormone like receptors > Peroxisome proliferator-activated receptor (PPAR) > NR1C3 (PPARG)

[Comment]
- Thiazolidinedione derivative
- Orally-administered insulin action enhancer to lower the plasma glucose in patients with non-insulin dependent diabetes mellitus (Type II)

[Cross-references]
- CAS: 161600-01-7
- PubChem: 47206874
- LigandBox: D05150
- NIKKAJI: J1.646.529A
